Relations of Homo sapiens RPS6KA5 in Comparative Toxicogenomics Database, through Pathway Commons
Gene-to-gene relations here were derived automatically, often by joining two papers through a shared chemical. They need not mean that one gene acts on the other.

RPS6KA5 has its expression controlled by NOG [PMID 27188386].
RPS6KA5 has its state changed by TNF.
RPS6KA5 is affected by (-)-epigallocatechin 3-gallate [PMID 22079256]; 1-chloro-2,4-dinitrobenzene; 17beta-estradiol [PMID 17404688]; 2,2',5,5'-tetrachlorobiphenyl [PMID 36804509]; 2-(2-amino-3-methoxyphenyl)chromen-4-one [PMID 18377872]; Copper [PMID 30911355]; FR900359 [PMID 37730182]; ML-7 [PMID 12534346]; MeIQx [PMID 20816883]; N-[2-(4-bromocinnamylamino)ethyl]isoquinoline-5-sulfonamide [PMID 10998351, 15522277, 18377872]; Nor-9-carboxy-delta9-THC [PMID 30521419]; SB 203580 [PMID 12547826]; T-2 toxin [PMID 34581912]; U0126 [PMID 12547826]; Y-27632 [PMID 10998351]; all-trans-retinoic acid [PMID 33167477]; avermectin [PMID 33381906]; benzene [PMID 33064461]; benzo[a]pyrene [PMID 27901495]; beta-naphthoflavone [PMID 32858204]; bisphenol A [PMID 31601247]; calcitriol [PMID 16002434]; cannabidiol [PMID 27918106]; chelator [PMID 30911355]; cyclosporin A [PMID 20106945].
RPS6KA5 is affected by decabromodiphenyl ether [PMID 31675489]; dorsomorphin [PMID 27188386]; doxorubicin [PMID 29803840]; ethyl methanesulfonate [PMID 23649840]; fasudil [PMID 10998351]; formaldehyde [PMID 23649840]; gallic acid [PMID 21420233]; hydralazine [PMID 17183730]; ivermectin [PMID 32959892]; metformin [PMID 32589349]; methyl methanesulfonate [PMID 23649840]; nickel sulfate [PMID 22714537]; niclosamide [PMID 36318118]; obeticholic acid [PMID 27939613]; ozone [PMID 35430440]; pioglitazone [PMID 32589349]; poly(ethylene glycol) [PMID 24888373]; potassium chromate [PMID 22079256]; progesterone [PMID 17404688]; quercetin [PMID 18377872]; ruthenium molecular entity [PMID 16858717]; silicon dioxide [PMID 25895662]; sodium arsenite [PMID 12547826, 28595984, 34032870, 35314868]; sunitinib [PMID 31533062]; temozolomide [PMID 31758290].
RPS6KA5 is affected by trichostatin A [PMID 24935251, 26272509, 27188386]; urethane [PMID 28818685]; valproic acid [PMID 17183730, 23179753, 28001369, 28853863, 29154799, 29201983].